4-amino-3-hydroxybenzoate degradation

Source: MetaCyc pathway diagram

Identifier: PWY-7006

Processes:
1. 4-amino-3-hydroxybenzoate + O2 => H+ + (2Z,4Z)-2-amino-5-formylhexa-2,4-dienedioate
   catalysed by: AhdA (needs or is activated by Fe2+) (inhibited by azide, 4-aminoresorcinol, Cu2+, EDTA, 2-amino-5-methylphenol, o-phenanthroline, Hg2+, 2,2'-dipyridyl, tiron)
2. H2O + (2Z,4Z)-2-amino-5-formylhexa-2,4-dienedioate + H+ => ammonium + 5CHMS
   catalysed by: AhdB (inhibited by Mn2+, iodoacetate, Co2+, Ni2+, 2,2'-dipyridyl, 5,5'-dithio-bis-2-nitrobenzoate, p-chloromercuribenzoate, Fe2+, Fe3+, Zn2+)
3. 5CHMS + H+ => HMS + CO2
   catalysed by: PraH
4. HMS + NAD+ + H2O => 2 H+ + NADH + (2Z,4E)-2-hydroxyhexa-2,4-dienedioate
   catalysed by: XylG; PraB; 2-hydroxymuconate 6-semialdehyde dehydrogenase (inhibited by p-chloromercuribenzoate, Hg2+, N-ethylmaleimide, iodoacetate, Zn2+, Cu2+)
5. (2Z,4E)-2-hydroxyhexa-2,4-dienedioate <=> (3E)-2-oxohex-3-enedioate
   catalysed by: CnbG; PraC; 4-oxalocrotonate tautomerase (inhibited by K+, 2-oxopent-4-enoate, p-chloromercuribenzoate, iodoacetate, tiron, 2-oxovalerate, Mg2+, Mn2+, Ca2+, Zn2+, oxaloacetate); XylH
6. (3E)-2-oxohex-3-enedioate + H+ => (2Z)-2-hydroxypenta-2,4-dienoate + CO2
   catalysed by: XylI; NbaG; CnbF; 2-oxo-3-hexenedioate decarboxylase (needs or is activated by Mg2+) (inhibited by N-ethylmaleimide, Fe2+, p-chloromercuribenzoate, ferricyanide, Mn2+, tiron, Co2+, iodoacetate); AmnE (needs or is activated by Mn2+, Mg2+) (inhibited by Fe3+, Fe2+, Ag+, Cu2+); PraD
